MNXR169332: reaction in the MetaNetX namespace

Reaction: an adenosine in tRNA (MNXM1090000) + S-adenosyl-L-methionine (MNXM1363767) = an N(1)-methyladenosine in tRNA (MNXM1090454) + S-adenosyl-L-homocysteine (MNXM1102167)
Not balanced or not checked.
Compounds:
- an adenosine in tRNA (MNXM1090000; rheaG:10242)
- S-adenosyl-L-methionine (MNXM1363767; chebi:59789), C15H23N6O5S, charge 1, SMILES C[S+](CC[C@H]([NH3+])C(=O)[O-])C[C@H]1O[C@@H](N2C=NC3=C2N=CN=C3N)[C@H](O)[C@@H]1O
- an N(1)-methyladenosine in tRNA (MNXM1090454; rheaG:12312)
- S-adenosyl-L-homocysteine (MNXM1102167; chebi:57856), C14H20N6O5S, charge 0, SMILES NC1=NC=NC2=C1N=CN2[C@@H]1O[C@H](CSCC[C@H]([NH3+])C(=O)[O-])[C@@H](O)[C@H]1O

The same reaction in each source database:
- Rhea 49132: an adenosine in tRNA + S-adenosyl-L-methionine = an N(1)-methyladenosine in tRNA + S-adenosyl-L-homocysteine + H(+)
